Amino acids and related molecules in Thermotoga maritima MSB8
Subsystem of Published model T_Maritima, a genome-scale metabolic model of Thermotoga maritima MSB8. It holds 1 reaction and 1 gene.
The model file names no subsystems; reactions are grouped by the subsystem or pathway that their identifiers have in BiGG, VMH, KEGG or MetaCyc, so a group may be only a fragment of its pathway.

- L-Glutamate + 3-(Imidazol-4-yl)-2-oxopropyl phosphate ⇌ 2-Oxoglutarate + L-Histidinol phosphate in the cytoplasm. histidinol-phosphate transaminase reversible (EC 2.6.1.9), encoded by TM_1040.